Candidate Homo sapiens genes, from OCR of the figure and alias matching: LAMA2, RGS20, LINGO1, RORA, BMP5, WIPF1, CHRNA3, KCNA5, PRKG1, ATF6, SLC25A13, C6, COL13A1, DAB1

Caption: Genes/gene products are represented graphically as nodes and the biological relationship between two nodes is represented as an edge (line). Grey colour of the node is indicating genes that were identified in the stage 1 GWAS (p<0.001) and white indicates the molecule was added from the Ingenuity Knowledge Base. Dashed lines indicate indirect interactions; solid lines indicate direct interactions. The style of the arrows indicate specific molecular relationships (A acts on B, A binds to B), dotted lines indicated an indirect interaction. All edges are supported by at least one reference from the literature or from canonical information stored in the Ingenuity Knowledge Base. Nodes are displayed using various shapes that represent the functional classes of the gene product( cytokines, enzyme, complex/group, transporter, transcription regulator, transmembrane receptor, ion channel, ligand-dependent nuclear receptor, kinase, growth factor, other).
Paper: Genome-wide association analysis of anti-TNF drug response in rheumatoid arthritis patients. Maša Umiċeviċ Mirkov, et al. Ann Rheum Dis. ;72(8):1375-1381. PMC4169706, F2
Pathway figure: Genome-wide association analysis of anti-TNF drug response in rheumatoid arthritis patients
